Left side:
- 1-octadecanoyl-2-(9Z-octadecenoyl)-sn-glycero-3-phospho-(N-hexadecanoyl)-serine [N-hexadecanoyl-O-(1-octadecanoyl-2-oleoyl-sn-glycero-3-phospho)-L-serine(2−)]: CHEBI:138661; formula C58H108NO11P, charge -2; SMILES CCCCCCCC/C=C\CCCCCCCC(=O)O[C@H](COC(=O)CCCCCCCCCCCCCCCCC)COP(=O)([O-])OC[C@H](NC(=O)CCCCCCCCCCCCCCC)C(=O)[O-]
- H2O [water]: CHEBI:15377; formula H2O, charge 0; SMILES O
Right side:
- 1-octadecanoyl-2-hydroxy-sn-glycero-3-phospho-(N-hexadecanoyl)-serine [N-hexadecanoyl-O-(1-octadecanoyl-sn-glycero-3-phospho)-L-serine(2−)]: CHEBI:138662; formula C40H76NO10P, charge -2; SMILES CCCCCCCCCCCCCCCCCC(=O)OC[C@@H](O)COP(=O)([O-])OC[C@H](NC(=O)CCCCCCCCCCCCCCC)C(=O)[O-]
- (9Z)-octadecenoate [oleate]: CHEBI:30823; formula C18H33O2, charge -1; SMILES CCCCCCCC/C=C\CCCCCCCC(=O)[O-]
- H(+) [hydron]: CHEBI:15378; formula H, charge 1; SMILES [H+]
Reaction SMILES (left to right): CCCCCCCC/C=C\CCCCCCCC(=O)O[C@H](COC(=O)CCCCCCCCCCCCCCCCC)COP(=O)([O-])OC[C@H](NC(=O)CCCCCCCCCCCCCCC)C(=O)[O-].[H]O[H]>>CCCCCCCCCCCCCCCCCC(=O)OC[C@@H](O)COP(=O)([O-])OC[C@H](NC(=O)CCCCCCCCCCCCCCC)C(=O)[O-].CCCCCCCC/C=C\CCCCCCCC(=O)[O-].[H+]
Status: approved, chemically balanced.

Enzymes curated in Swiss-Prot (3 proteins, 3 organisms):
- Mus musculus (Mouse): Abhd4, (Lyso)-N-acylphosphatidylethanolamine lipase (Q8VD66; physiological direction left-to-right; experimental; PMID:25853435)
- Bos taurus (Bovine): ABHD4, (Lyso)-N-acylphosphatidylethanolamine lipase (Q5EA59; physiological direction left-to-right; by similarity)
- Homo sapiens (Human): ABHD4, (Lyso)-N-acylphosphatidylethanolamine lipase (Q8TB40; physiological direction left-to-right; by similarity)

Literature: PMID:25853435

These participants make up RHEA:55236: 1-octadecanoyl-2-(9Z-octadecenoyl)-sn-glycero-3-phospho-(N-hexadecanoyl)-serine + H2O = 1-octadecanoyl-2-hydroxy-sn-glycero-3-phospho-(N-hexadecanoyl)-serine + (9Z)-octadecenoate + H(+)
Specific form of: 1,2-diacyl-sn-glycero-3-phospho-N-acyl-L-serine + H2O = 1-acyl-sn-glycero-3-phospho-N-acyl-L-serine + a fatty acid + H(+) (RHEA:75899)
